imidaprilat
organism not stated, Comparative Toxicogenomics Database, MeSH C078006

Imidaprilat results in decreased activity of protein:
- ACE (PMID 16406270)
